Automatic matches of the figure's words to Homo sapiens gene names (unchecked): PTEN, IRS1, TSC2, TSC1, RHEB, GSK3B

Caption: PI3K/Akt/mTOR signaling in breast cancer. Alterations at different nodes of the pathway have been implicated in breast cancer development and progression. Inhibitors targeting the pathway are being studies in clinical trials. Arrows represent activation; bars represent inhibition.Abbreviations: 4E-BP1, 4E-binding protein 1; AMPK, adenosine monophosphate-activated protein kinase; FOXO, forkhead box O1; GSK3β, glycogen synthase kinase 3; INPP4B, inositol polyphosphate-4-phosphatase; IRS1, insulin receptor substrate 1; mTOR, mammalian target of rapamycin; mTORC1, mTOR complex 1; mTORC2, mTOR complex 2; PI3K, phosphatidylinositol 3-kinase; PIP2, phosphatidylinositol (4,5) bisphosphate; PIP3, phosphatidylinositol (3,4,5) trisphosphate; PTEN, phosphatase and tensin homolog; Rheb, Ras homolog enriched in brain; S6K, ribosomal protein S6 kinase; TSC1, tuberous sclerosis complex 1; TSC2, tuberous sclerosis complex 2.
Paper: Defining biomarkers to predict sensitivity to PI3K/Akt/mTOR pathway inhibitors in breast cancer. A. M. Gonzalez-Angulo, et al. Cancer Treat Rev. ;39(4):313-320. PMC3604032, F1
Pathway figure: PI3K/Akt/mTOR signaling in breast cancer
